Gradient-triggered activation of the cAMP-dependent pathway controls signaling from stimulatory G protein-coupled receptors
Gradient-dependent inhibition of stimulatory signaling from platelet G protein-coupled receptors. Ankit S. Macwan, et al. Haematologica. 2019 Jul;104(7):1482-1492. PMC6601095, F6

Gradient-triggered activation of the cAMP-dependent pathway controls signaling from stimulatory G protein-coupled receptors. Signaling pathways with a net stimulatory effect on platelet activation are colored red and signaling pathways with a net inhibitory effect are colored blue. (A) In the presence of high agonist concentration gradients, strong activation of multiple stimulatory pathways will produce Akt phosphorylation, which in itself results in inhibition of the cAMP dependent pathway by stimulation of PDE3 activity. (B) In the presence of low agonist concentration gradients, gradient-dependent activation of the cAMP-dependent pathway will counteract stimulatory signaling from G protein-coupled receptors (GPCR), resulting in a refractory state characterized by an absence of Akt phosphorylation but prominent VASP phosphorylation and non-responsiveness to high concentrations of agonists. As proof of the involvement of the cAMP-dependent pathway in gradient-dependent inhibition (GDI), we found that GDI was effectively shut off by inhibition of adenylyl cyclase with epinephrine, and partially reversed by inhibition of PKA with H89, while GDI was potentiated by stimulation of the cAMP-dependent pathway with PGI2 or milrinone.
